EC 2.4.1.349: mannosyl-N-acetyl-alpha-D-glucosaminyl-diphospho-ditrans,octacis-undecaprenol 3-alpha-mannosyltransferase

Reaction catalysed:
- alpha-D-mannosyl-(1->3)-N-acetyl-alpha-D-glucosaminyl-di-trans,octa-cis-undecaprenyl diphosphate + 2 GDP-alpha-D-mannose = alpha-D-mannosyl-(1->3)-alpha-D-mannosyl-(1->3)-alpha-D-mannosyl-(1->3)-N-acetyl-alpha-D-glucosaminyl-di-trans,octa-cis-undecaprenyl diphosphate + 2 GDP + 2 H(+)
Comments:
- The enzyme is involved in the biosynthesis of the linker region of the polymannose O-polysaccharide in the outer leaflet of the membrane of Escherichia coli serotypes O8, O9 and O9a.
- It has no activity with N-acetyl-alpha-D-glucosaminyl-diphospho-ditrans,octacis-undecaprenol (Cf. EC 2.4.1.348).
Class: Transferases (EC 2.-.-.-) > Glycosyltransferases (EC 2.4.-.-) > Hexosyltransferases (EC 2.4.1.-)
Rhea reactions: alpha-D-mannosyl-(1->3)-N-acetyl-alpha-D-glucosaminyl-di-trans,octa-cis-undecaprenyl diphosphate + 2 GDP-alpha-D-mannose = alpha-D-mannosyl-(1->3)-alpha-D-mannosyl-(1->3)-alpha-D-mannosyl-(1->3)-N-acetyl-alpha-D-glucosaminyl-di-trans,octa-cis-undecaprenyl diphosphate + 2 GDP + 2 H(+) (RHEA:53320)
Pathways recorded on its proteins:
- Bacterial outer membrane biogenesis; LPS O-antigen biosynthesis (1)

Swiss-Prot proteins (1 in 1 organisms):
- Escherichia coli: wbdB (Q47594)
